Bile Acids and Salts
Mus musculus, Comparative Toxicogenomics Database, MeSH D001647

Bile Acids and Salts results in increased activity of protein:
- Abcb11 (PMID 11343252)
- Cftr (PMID 16037545)
- Nr1i2 (PMID 15718292)

Bile Acids and Salts results in increased expression of protein:
- Abcb4, Hsp90ab1 (PMID 11835266)

Bile Acids and Salts affects the expression of:
- Cyp7a1 (PMID 10809780)

Interactions in context:
- ABCB11 protein results in increased secretion of Bile Acids and Salts (PMID 14570929)
- [Bile Acids and Salts co-treated with Glyburide] results in decreased expression of ABCB11 mRNA (PMID 35708773)
- Bile Acids and Salts promotes the reaction [PRKCA protein results in increased phosphorylation of ABCB11 protein] (PMID 11343252)
- ABCB4 affects the secretion of Bile Acids and Salts (PMID 12967592)
- [Bile Acids and Salts co-treated with Chlorpromazine] results in decreased expression of ABCC2 mRNA (PMID 35708773)
- [Bile Acids and Salts co-treated with Chlorpromazine] results in decreased expression of ABCC3 mRNA (PMID 35708773)
- [Bile Acids and Salts co-treated with Cyclosporine] results in decreased expression of ABCC3 mRNA (PMID 35708773)
- CNR1 gene mutant form inhibits the reaction [Ethanol results in increased abundance of Bile Acids and Salts] (PMID 23894352)
- [Bile Acids and Salts co-treated with Cyclosporine] results in decreased expression of COL1A1 mRNA (PMID 35708773)
- CYP3A11 protein results in increased hydrolysis of Bile Acids and Salts (PMID 19965603)
- CYP7A1 protein affects the chemical synthesis of Bile Acids and Salts (PMID 16213224)
- CYP7A1 protein results in increased chemical synthesis of Bile Acids and Salts (PMID 10809780)
- FABP1 protein affects the metabolism of Bile Acids and Salts (PMID 15984932)
- FECH protein affects the abundance of Bile Acids and Salts (PMID 29906468)
- FGF15 gene mutant form results in increased abundance of Bile Acids and Salts (PMID 28673684)
- FGF15 protein affects the abundance of Bile Acids and Salts (PMID 16213224)
- FGFR4 protein affects the abundance of Bile Acids and Salts (PMID 16213224)
- FGFR4 protein affects the metabolism of and affects the abundance of and affects the secretion of Bile Acids and Salts (PMID 10809780)
- [Bile Acids and Salts binds to and results in increased activity of GPBAR1 protein] which results in increased secretion of Serotonin (PMID 23041323)
- HSD11B1 gene mutant form affects the metabolism of and results in increased abundance of Bile Acids and Salts (PMID 25061560)
- IKBKB protein results in decreased susceptibility to Bile Acids and Salts (PMID 22022477)
- Bile Acids and Salts analog inhibits the reaction [Lipopolysaccharides results in increased secretion of IL6 protein] (PMID 32738331)
- MET gene mutant form promotes the reaction [[Cholesterol, Dietary co-treated with Sodium Cholate] results in increased secretion of Bile Acids and Salts] (PMID 27394961)
- MET gene mutant form results in increased abundance of Bile Acids and Salts (PMID 27394961)
- NFE2L2 promotes the reaction [1-Naphthylisothiocyanate results in increased abundance of Bile Acids and Salts] (PMID 19181614)
- Bile Acids and Salts analog inhibits the reaction [Lipopolysaccharides results in increased phosphorylation of NFKBIA protein] (PMID 32738331)
- NR0B2 protein affects the abundance of Bile Acids and Salts (PMID 16213224)
- NR1H4 gene mutant form results in increased abundance of Bile Acids and Salts (PMID 24189133)
- NR1H4 gene mutant form results in increased susceptibility to Bile Acids and Salts (PMID 24091600)
- [NR1H4 gene mutant form results in increased susceptibility to Bile Acids and Salts] which results in increased activity of STAT3 protein (PMID 24091600)
- NR1H4 protein affects the abundance of Bile Acids and Salts (PMID 22467244)
- NR1H4 results in increased susceptibility to Bile Acids and Salts (PMID 22291955)
- NR1I2 protein affects the chemical synthesis of Bile Acids and Salts (PMID 15684063)
- NR1I2 protein affects the susceptibility to Bile Acids and Salts (PMID 15619241)
- NR1I2 protein results in decreased susceptibility to Bile Acids and Salts (PMID 15684063)
- NR1I3 protein affects the chemical synthesis of Bile Acids and Salts (PMID 15684063)
- NR1I3 protein affects the susceptibility to Bile Acids and Salts (PMID 15619241)
- NR1I3 protein promotes the reaction [Phenobarbital inhibits the reaction [Lithocholic Acid results in increased abundance of Bile Acids and Salts]] (PMID 19196849)
- NR1I3 protein results in decreased susceptibility to Bile Acids and Salts (PMID 15684063)
- PPARA gene mutant form inhibits the reaction [Clofibrate results in decreased abundance of Bile Acids and Salts] (PMID 28973556)
- PPARA gene mutant form results in decreased abundance of Bile Acids and Salts metabolite (PMID 29175453)
- RXRA protein promotes the reaction [pirinixic acid results in increased abundance of Bile Acids and Salts] (PMID 19176532)
- [Bile Acids and Salts co-treated with Glyburide] results in decreased expression of SLC10A1 mRNA (PMID 35708773)
- SLCO1A1 protein affects the susceptibility to [Deoxycholic Acid results in increased abundance of Bile Acids and Salts] (PMID 21914718)
- SLCO1A1 protein results in increased transport of Bile Acids and Salts (PMID 22461449)
- SMAD3 protein results in increased metabolism of Bile Acids and Salts (PMID 23034213)
- SORT1 gene mutant form results in increased abundance of and results in increased metabolism of Bile Acids and Salts (PMID 28453831)
- SULT2A1 protein results in increased sulfation of Bile Acids and Salts (PMID 15986414)
- Bile Acids and Salts analog inhibits the reaction [Lipopolysaccharides results in increased secretion of TNF protein] (PMID 32738331)
- [alfacalcidol results in increased activity of VDR protein] which results in increased metabolism of Bile Acids and Salts (PMID 19581390)

Effects on cell and tissue processes:
- Bile Acids and Salts promotes the reaction [Chlorpromazine results in decreased ATP biosynthetic process], in Liver (PMID 35708773)
- [Chlorpromazine results in increased bile acid and bile salt transport] which results in increased uptake of Bile Acids and Salts, in Liver (PMID 35708773)
- [Cyclosporine affects bile acid and bile salt transport] which results in decreased uptake of Bile Acids and Salts, in Liver (PMID 35708773)
- [Dietary Fats affects bile acid and bile salt transport] which results in decreased abundance of Bile Acids and Salts, in Feces (PMID 35390440)
- [Dietary Fats affects bile acid and bile salt transport] which results in increased abundance of Bile Acids and Salts, in Serum (PMID 35390440)
- [Glyburide affects bile acid and bile salt transport] which results in decreased uptake of Bile Acids and Salts, in Liver (PMID 35708773)
- tectorigenin inhibits the reaction [[Dietary Fats affects bile acid and bile salt transport] which results in decreased abundance of Bile Acids and Salts], in Feces (PMID 35390440)
- tectorigenin inhibits the reaction [[Dietary Fats affects bile acid and bile salt transport] which results in increased abundance of Bile Acids and Salts], in Serum (PMID 35390440)
- [1-Naphthylisothiocyanate affects bile acid metabolic process] which results in decreased abundance of Bile Acids and Salts, in Bile (PMID 32579994, 33400020)
- [1-Naphthylisothiocyanate affects bile acid metabolic process] which results in increased abundance of Bile Acids and Salts, in Plasma (PMID 32579994, 37348807)
- [1-Naphthylisothiocyanate affects bile acid metabolic process] which results in increased abundance of Bile Acids and Salts, in Liver (PMID 32579994, 33400020, 36581201)
- [1-Naphthylisothiocyanate affects bile acid metabolic process] which results in increased abundance of Bile Acids and Salts, in Serum (PMID 33400020, 36008890, 36460194)
- [1-Naphthylisothiocyanate affects bile acid metabolic process] which results in increased abundance of Bile Acids and Salts, in Blood (PMID 36581201)
- [1-Naphthylisothiocyanate affects bile acid metabolic process] which results in increased abundance of Bile Acids and Salts, in Gallbladder (PMID 36581201)
- [1-Naphthylisothiocyanate affects bile acid metabolic process] which results in increased abundance of Bile Acids and Salts, in Duodenum (PMID 36581201)
- [2,3,7,8-tetrachlorodibenzofuran results in increased bile acid metabolic process] which results in increased abundance of Bile Acids and Salts, in Liver (PMID 25768209)
- [2,3,7,8-tetrachlorodibenzofuran results in increased bile acid metabolic process] which results in increased abundance of Bile Acids and Salts, in Cecum (PMID 25768209)
- [2,3,7,8-tetrachlorodibenzofuran results in increased bile acid metabolic process] which results in increased abundance of Bile Acids and Salts, in Feces (PMID 25768209)
- [4-hydroxyphenyl 4-isopropoxyphenylsulfone affects bile acid metabolic process] which results in increased abundance of Bile Acids and Salts, in Serum (PMID 39298647)
- 4-methyl-7,8-dihydroxycoumarin inhibits the reaction [[1-Naphthylisothiocyanate affects bile acid metabolic process] which results in increased abundance of Bile Acids and Salts], in Blood (PMID 36581201)
- 4-methyl-7,8-dihydroxycoumarin inhibits the reaction [[1-Naphthylisothiocyanate affects bile acid metabolic process] which results in increased abundance of Bile Acids and Salts], in Liver (PMID 36581201)
- 4-methyl-7,8-dihydroxycoumarin inhibits the reaction [[1-Naphthylisothiocyanate affects bile acid metabolic process] which results in increased abundance of Bile Acids and Salts], in Gallbladder (PMID 36581201)
- 4-methyl-7,8-dihydroxycoumarin inhibits the reaction [[1-Naphthylisothiocyanate affects bile acid metabolic process] which results in increased abundance of Bile Acids and Salts], in Duodenum (PMID 36581201)
- [Arsenic affects bile acid metabolic process] which results in increased abundance of Bile Acids and Salts, in Feces (PMID 39317010)
- [[Benzalkonium Compounds affects host-mediated regulation of intestinal microbiota composition] which affects bile acid metabolic process] which affects the abundance of Bile Acids and Salts, in Liver, Feces (PMID 39363503)
- [Benzo(a)pyrene affects bile acid metabolic process] which results in increased abundance of Bile Acids and Salts, in Plasma (PMID 32417428)
- [Benzo(a)pyrene affects bile acid metabolic process] which results in increased abundance of Bile Acids and Salts, in Serum (PMID 39111554)
- benzyloxycarbonyl-valyl-alanyl-aspartyl-fluoromethane inhibits the reaction [[[triptolide co-treated with Lipopolysaccharides] affects bile acid metabolic process] which results in increased secretion of Bile Acids and Salts], in Serum (PMID 30633930)
- [bisphenol S affects bile acid metabolic process] which results in increased abundance of Bile Acids and Salts, in Serum (PMID 39298647)
- [Cadmium affects bile acid metabolic process] which results in increased abundance of Bile Acids and Salts, in Serum (PMID 35934034)
- [Cadmium affects bile acid metabolic process] which results in increased abundance of Bile Acids and Salts, in Liver (PMID 35934034)
- [Cadmium affects bile acid metabolic process] which results in increased abundance of Bile Acids and Salts, in Intestines (PMID 35934034)
- [[Cadmium co-treated with Arsenic co-treated with Mercury co-treated with Diclofenac co-treated with flumequine] affects bile acid metabolic process] which results in decreased abundance of Bile Acids and Salts, in Plasma (PMID 38945390)
- [[Cadmium co-treated with Arsenic co-treated with Mercury co-treated with Diclofenac co-treated with flumequine] affects bile acid metabolic process] which results in increased abundance of Bile Acids and Salts, in Liver (PMID 38945390)
- cryptotanshinone inhibits the reaction [[Lithocholic Acid affects bile acid metabolic process] which results in increased abundance of Bile Acids and Salts], in Plasma (PMID 36804361)
- [Diclofenac affects bile acid metabolic process] which results in decreased abundance of Bile Acids and Salts, in Liver (PMID 38815664)
- [Diclofenac affects bile acid metabolic process] which results in increased abundance of Bile Acids and Salts, in Cecum (PMID 38815664)
- [Dietary Fats affects bile acid metabolic process] which results in increased abundance of Bile Acids and Salts, in Plasma (PMID 33421258, 34902249)
- [[Dietary Fats co-treated with bisphenol A] affects bile acid metabolic process] which results in increased abundance of Bile Acids and Salts, in Liver (PMID 36632902)
- [[Dietary Fats co-treated with bisphenol AF] affects bile acid metabolic process] which results in increased abundance of Bile Acids and Salts, in Liver (PMID 36632902)
- [[Dietary Fats co-treated with bisphenol F] affects bile acid metabolic process] which results in increased abundance of Bile Acids and Salts, in Liver (PMID 36632902)
- dihydrotanshinone I affects the reaction [[Lithocholic Acid affects bile acid metabolic process] which results in increased abundance of Bile Acids and Salts], in Plasma (PMID 36804361)
- [enilconazole results in increased bile acid metabolic process] which results in increased abundance of Bile Acids and Salts, in Serum (PMID 32814239)
- [enilconazole results in increased bile acid metabolic process] which results in increased abundance of Bile Acids and Salts, in Liver (PMID 32814239)
- [Estradiol affects bile acid metabolic process] which affects the abundance of Bile Acids and Salts, in Serum (PMID 39298647)
- [Ethinyl Estradiol affects bile acid metabolic process] which results in increased abundance of Bile Acids and Salts, in Plasma (PMID 34058177)
- evodiamine inhibits the reaction [[Dietary Fats affects bile acid metabolic process] which results in increased abundance of Bile Acids and Salts], in Plasma (PMID 34902249)
- fexaramine inhibits the reaction [[Cadmium affects bile acid metabolic process] which results in increased abundance of Bile Acids and Salts], in Serum (PMID 35934034)
- fexaramine inhibits the reaction [[Cadmium affects bile acid metabolic process] which results in increased abundance of Bile Acids and Salts], in Liver (PMID 35934034)
- gamma-sitosterol inhibits the reaction [[1-Naphthylisothiocyanate affects bile acid metabolic process] which results in increased abundance of Bile Acids and Salts], in Liver (PMID 39947414)
- gamma-sitosterol inhibits the reaction [[1-Naphthylisothiocyanate affects bile acid metabolic process] which results in increased abundance of Bile Acids and Salts], in Serum (PMID 39947414)
- GW 4064 inhibits the reaction [[Oleanolic Acid affects bile acid metabolic process] which results in increased abundance of Bile Acids and Salts], in Serum (PMID 37028458)
- [Ibuprofen affects bile acid metabolic process] which results in decreased abundance of Bile Acids and Salts, in Liver (PMID 38815664)
- [Ibuprofen affects bile acid metabolic process] which results in increased abundance of Bile Acids and Salts, in Cecum (PMID 38815664)
- [Indomethacin affects bile acid metabolic process] which results in decreased abundance of Bile Acids and Salts, in Liver (PMID 38815664)
- [Indomethacin affects bile acid metabolic process] which results in increased abundance of Bile Acids and Salts, in Cecum (PMID 38815664)
- liquiritin inhibits the reaction [[1-Naphthylisothiocyanate affects bile acid metabolic process] which results in increased abundance of Bile Acids and Salts], in Serum (PMID 36008890)
- [Lithocholic Acid affects bile acid metabolic process] which results in increased abundance of Bile Acids and Salts, in Plasma (PMID 36804361)
- Metformin promotes the reaction [[Ethinyl Estradiol affects bile acid metabolic process] which results in increased abundance of Bile Acids and Salts], in Plasma (PMID 34058177)
- necrostatin-1 inhibits the reaction [[[triptolide co-treated with Lipopolysaccharides] affects bile acid metabolic process] which results in increased secretion of Bile Acids and Salts], in Serum (PMID 30633930)
- [Neomycin co-treated with Ampicillin co-treated with Vancomycin co-treated with Metronidazole] inhibits the reaction [[Cadmium affects bile acid metabolic process] which results in increased abundance of Bile Acids and Salts], in Serum (PMID 35934034)
- [Neomycin co-treated with Ampicillin co-treated with Vancomycin co-treated with Metronidazole] inhibits the reaction [[Cadmium affects bile acid metabolic process] which results in increased abundance of Bile Acids and Salts], in Liver (PMID 35934034)
- NR1H4 protein affects the reaction [[senecionine affects bile acid metabolic process] which results in increased abundance of Bile Acids and Salts], in Serum (PMID 38703205)
- obeticholic acid inhibits the reaction [[1-Naphthylisothiocyanate affects bile acid metabolic process] which results in increased abundance of Bile Acids and Salts], in Blood (PMID 36581201)
- obeticholic acid inhibits the reaction [[1-Naphthylisothiocyanate affects bile acid metabolic process] which results in increased abundance of Bile Acids and Salts], in Liver (PMID 36581201, 39947414)
- obeticholic acid inhibits the reaction [[1-Naphthylisothiocyanate affects bile acid metabolic process] which results in increased abundance of Bile Acids and Salts], in Gallbladder (PMID 36581201)
- obeticholic acid inhibits the reaction [[1-Naphthylisothiocyanate affects bile acid metabolic process] which results in increased abundance of Bile Acids and Salts], in Duodenum (PMID 36581201)
- obeticholic acid inhibits the reaction [[1-Naphthylisothiocyanate affects bile acid metabolic process] which results in increased abundance of Bile Acids and Salts], in Serum (PMID 39947414)
- obeticholic acid inhibits the reaction [[senecionine affects bile acid metabolic process] which results in increased abundance of Bile Acids and Salts], in Serum (PMID 38703205)
- obeticholic acid inhibits the reaction [[[triptolide co-treated with Lipopolysaccharides] results in increased bile acid metabolic process] which results in increased abundance of Bile Acids and Salts], in Serum (PMID 36328986)
- [Oleanolic Acid affects bile acid metabolic process] which results in increased abundance of Bile Acids and Salts, in Serum (PMID 37028458)
- pirfenidone inhibits the reaction [[1-Naphthylisothiocyanate affects bile acid metabolic process] which results in increased abundance of Bile Acids and Salts], in Serum (PMID 39019095)
- Pregnenolone Carbonitrile inhibits the reaction [[Lithocholic Acid affects bile acid metabolic process] which results in increased abundance of Bile Acids and Salts], in Plasma (PMID 36804361)
- [procymidone affects bile acid metabolic process] which affects the abundance of Bile Acids and Salts, in Serum (PMID 36764477)
- [senecionine affects bile acid metabolic process] which results in increased abundance of Bile Acids and Salts, in Serum (PMID 38703205)
- SEW2871 inhibits the reaction [[1-Naphthylisothiocyanate affects bile acid metabolic process] which results in increased abundance of Bile Acids and Salts], in Liver (PMID 32579994, 33400020)
- SEW2871 inhibits the reaction [[1-Naphthylisothiocyanate affects bile acid metabolic process] which results in increased abundance of Bile Acids and Salts], in Plasma (PMID 32579994)
- SEW2871 inhibits the reaction [[1-Naphthylisothiocyanate affects bile acid metabolic process] which results in increased abundance of Bile Acids and Salts], in Serum (PMID 33400020)
- Sodium Selenite inhibits the reaction [[[Cadmium co-treated with Arsenic co-treated with Mercury co-treated with Diclofenac co-treated with flumequine] affects bile acid metabolic process] which results in decreased abundance of Bile Acids and Salts], in Plasma (PMID 38945390)
- Sodium Selenite inhibits the reaction [[[Cadmium co-treated with Arsenic co-treated with Mercury co-treated with Diclofenac co-treated with flumequine] affects bile acid metabolic process] which results in increased abundance of Bile Acids and Salts], in Liver (PMID 38945390)
- tanshinone inhibits the reaction [[Lithocholic Acid affects bile acid metabolic process] which results in increased abundance of Bile Acids and Salts], in Plasma (PMID 36804361)
- tectorigenin inhibits the reaction [[1-Naphthylisothiocyanate affects bile acid metabolic process] which results in increased abundance of Bile Acids and Salts], in Plasma (PMID 37348807)
- tectorigenin inhibits the reaction [[1-Naphthylisothiocyanate affects bile acid metabolic process] which results in increased abundance of Bile Acids and Salts], in Liver (PMID 37348807)
- trelagliptin inhibits the reaction [[Dietary Fats affects bile acid metabolic process] which results in increased abundance of Bile Acids and Salts], in Plasma (PMID 33421258)
- [[triptolide co-treated with Lipopolysaccharides] affects bile acid metabolic process] which results in increased secretion of Bile Acids and Salts, in Serum (PMID 30633930)
- [[triptolide co-treated with Lipopolysaccharides] results in increased bile acid metabolic process] which results in increased abundance of Bile Acids and Salts, in Serum (PMID 36328986)
- [tris(chloroethyl)phosphate affects bile acid metabolic process] which affects the abundance of Bile Acids and Salts, in Liver (PMID 35780845)
- [[tris(chloroethyl)phosphate affects bile acid metabolic process] which affects the abundance of Bile Acids and Salts] which results in decreased abundance of 12-ketolithocholic acid, in Liver (PMID 35780845)
- [[tris(chloroethyl)phosphate affects bile acid metabolic process] which affects the abundance of Bile Acids and Salts] which results in decreased abundance of 7-ketodeoxycholic acid, in Liver (PMID 35780845)
- [[tris(chloroethyl)phosphate affects bile acid metabolic process] which affects the abundance of Bile Acids and Salts] which results in decreased abundance of 7-ketolithocholic acid, in Liver (PMID 35780845)
- [[tris(chloroethyl)phosphate affects bile acid metabolic process] which affects the abundance of Bile Acids and Salts] which results in decreased abundance of Cholic Acid, in Liver (PMID 35780845)
- [[tris(chloroethyl)phosphate affects bile acid metabolic process] which affects the abundance of Bile Acids and Salts] which results in decreased abundance of hyodeoxycholic acid, in Liver (PMID 35780845)
- [[tris(chloroethyl)phosphate affects bile acid metabolic process] which affects the abundance of Bile Acids and Salts] which results in decreased abundance of muricholic acid, in Liver (PMID 35780845)
- [[tris(chloroethyl)phosphate affects bile acid metabolic process] which affects the abundance of Bile Acids and Salts] which results in decreased abundance of Taurochenodeoxycholic Acid, in Liver (PMID 35780845)
- ursodoxicoltaurine promotes the reaction [[1-Naphthylisothiocyanate affects bile acid metabolic process] which results in increased abundance of Bile Acids and Salts], in Liver (PMID 36787806)
- [1-(2-cyano-3,12-dioxooleana-1,9-dien-28-oyl) imidazole results in increased canalicular bile acid transport] which results in decreased abundance of Bile Acids and Salts, in Liver (PMID 32738332)
- [1-(2-cyano-3,12-dioxooleana-1,9-dien-28-oyl) imidazole results in increased canalicular bile acid transport] which results in decreased abundance of Bile Acids and Salts metabolite, in Liver (PMID 32738332)
- [1-(2-cyano-3,12-dioxooleana-1,9-dien-28-oyl) imidazole results in increased canalicular bile acid transport] which results in increased abundance of Bile Acids and Salts, in Bile (PMID 32738332)
- [1-(2-cyano-3,12-dioxooleana-1,9-dien-28-oyl) imidazole results in increased canalicular bile acid transport] which results in increased abundance of Bile Acids and Salts metabolite, in Bile (PMID 32738332)
- [KEAP1 gene mutant form affects canalicular bile acid transport] which results in decreased abundance of Bile Acids and Salts, in Liver (PMID 32738332)
- [NFE2L2 gene mutant form affects canalicular bile acid transport] which results in decreased abundance of Bile Acids and Salts, in Liver (PMID 32738332)
- [NFE2L2 gene mutant form affects canalicular bile acid transport] which results in decreased abundance of Bile Acids and Salts analog, in Liver (PMID 32738332)
- [NFE2L2 gene mutant form affects canalicular bile acid transport] which results in increased abundance of Bile Acids and Salts, in Bile (PMID 32738332)
- [[NFE2L2 gene mutant form affects the susceptibility to 1-(2-cyano-3,12-dioxooleana-1,9-dien-28-oyl) imidazole] which affects canalicular bile acid transport] which results in increased abundance of Bile Acids and Salts, in Serum (PMID 32738332)
- [[NFE2L2 gene mutant form affects the susceptibility to 1-(2-cyano-3,12-dioxooleana-1,9-dien-28-oyl) imidazole] which affects canalicular bile acid transport] which results in increased abundance of Bile Acids and Salts metabolite, in Serum (PMID 32738332)
- [penconazole affects glycolipid metabolic process] which results in increased abundance of Bile Acids and Salts, in Liver (PMID 31733957)
- [alisol B 23-acetate results in decreased positive regulation of bile acid biosynthetic process] which results in decreased abundance of Bile Acids and Salts, in Liver, Serum (PMID 25278094)
- alisol B 23-acetate inhibits the reaction [[Carbon Tetrachloride results in increased positive regulation of bile acid secretion] which results in increased abundance of Bile Acids and Salts], in Liver, Serum (PMID 25747392)
- alisol B 23-acetate inhibits the reaction [[Ethinyl Estradiol results in increased positive regulation of bile acid secretion] which results in increased abundance of Bile Acids and Salts], in Liver, Serum (PMID 26040663)
- [alisol B 23-acetate results in increased positive regulation of bile acid secretion] which results in decreased abundance of Bile Acids and Salts, in Liver, Serum, Gallbladder (PMID 35523117)
- [Carbon Tetrachloride results in increased positive regulation of bile acid secretion] which results in increased abundance of Bile Acids and Salts, in Liver, Serum (PMID 25747392)
- Chenodeoxycholic Acid inhibits the reaction [[Carbon Tetrachloride results in increased positive regulation of bile acid secretion] which results in increased abundance of Bile Acids and Salts], in Liver, Serum (PMID 25747392)
- [Ethinyl Estradiol results in increased positive regulation of bile acid secretion] which results in increased abundance of Bile Acids and Salts, in Liver, Serum (PMID 26040663)
- Bile Acids and Salts analog inhibits the reaction [Lipopolysaccharides results in increased positive regulation of inflammatory response], in RAW 264.7 Cells (PMID 32738331)
- Bile Acids and Salts analog inhibits the reaction [Lipopolysaccharides results in increased positive regulation of nitric oxide biosynthetic process], in RAW 264.7 Cells (PMID 32738331)
- AHR gene mutant form inhibits the reaction [[Tetrachlorodibenzodioxin results in decreased regulation of bile acid metabolic process] which results in decreased abundance of Bile Acids and Salts], in Liver (PMID 29452137)
- [Atorvastatin affects regulation of bile acid metabolic process] which results in decreased abundance of Bile Acids and Salts, in Intestine, Large (PMID 25278499)
- [Carvedilol affects regulation of bile acid metabolic process] which affects the abundance of Bile Acids and Salts, in Liver, Plasma, Bile (PMID 37632784)
- [[Dietary Fats co-treated with Streptozocin] results in decreased regulation of bile acid metabolic process] which results in decreased hydroxylation of Bile Acids and Salts, in Ileum (PMID 29382564)
- [enilconazole results in decreased regulation of bile acid metabolic process] which results in decreased abundance of Bile Acids and Salts, in Ileum (PMID 29451352)
- [enilconazole results in decreased regulation of bile acid metabolic process] which results in decreased abundance of Bile Acids and Salts, in Colon (PMID 29451352)
- [enilconazole results in decreased regulation of bile acid metabolic process] which results in increased abundance of Bile Acids and Salts, in Liver (PMID 29451352)
- [Methamphetamine results in decreased regulation of bile acid metabolic process] which results in increased abundance of Bile Acids and Salts, in Liver (PMID 35688268)
- [Methamphetamine results in decreased regulation of bile acid metabolic process] which results in increased abundance of Bile Acids and Salts, in Serum (PMID 35688268)
- obeticholic acid inhibits the reaction [[Methamphetamine results in decreased regulation of bile acid metabolic process] which results in increased abundance of Bile Acids and Salts], in Serum (PMID 35688268)
- obeticholic acid inhibits the reaction [[Methamphetamine results in decreased regulation of bile acid metabolic process] which results in increased abundance of Bile Acids and Salts], in Liver (PMID 35688268)
- [prothioconazole-desthio results in increased regulation of bile acid metabolic process] which results in increased abundance of Bile Acids and Salts, in Liver (PMID 36007749)
- [prothioconazole results in increased regulation of bile acid metabolic process] which results in increased abundance of Bile Acids and Salts, in Liver (PMID 36007749)
- [Tetrachlorodibenzodioxin results in decreased regulation of bile acid metabolic process] which results in decreased abundance of Bile Acids and Salts, in Liver (PMID 29452137)
- [Carvedilol affects regulation of bile acid secretion] which affects the abundance of Bile Acids and Salts, in Liver, Plasma, Bile (PMID 37632784)
